Reaction catalysed:
- UDP-2-acetamido-2-deoxy-alpha-D-glucuronate + H(+) = UDP-N-acetyl-alpha-D-xylosamine + CO2
Rhea reactions: UDP-2-acetamido-2-deoxy-alpha-D-glucuronate + H(+) = UDP-N-acetyl-alpha-D-xylosamine + CO2 (RHEA:81487)
Cofactors recorded on its proteins: NAD(+) (1)

Swiss-Prot proteins (1 in 1 organisms):
- Bacillus cytotoxicus (strain DSM 22905 / CIP 110041 / 391-98 / NVH 391-98): UXNAcS (A7GKX7)

This is EC 4.1.1.128, UDP-N-acetyl-alpha-D-glucosaminuronate decarboxylase.
Class: Lyases (EC 4.-.-.-) > Carbon-carbon lyases (EC 4.1.-.-) > Carboxy-lyases (EC 4.1.1.-)
Comments:
- The enzyme has been described from pathogenic Bacillus species, including Bacillus anthracis, Bacillus thuringiensis, and Bacillus cereus.
- The enzyme requires an NAD cofactor, and the reaction proceeds via a 4-dehydro intermediate, resulting in reduction of NAD(+) to NADH (cf. EC 1.1.1.305).
- However, NADH is not released from the enzyme and is recycled back to NAD(+) at the completion of the reaction cycle.
- The product is incorporated into an extracellular polysaccharide known as pzX.
